octacosanoyl-CoA + 2-hexadecanoyl-sn-glycero-3-phosphocholine = 1-octacosanoyl-2-hexadecanoyl-sn-glycero-3-phosphocholine + CoA
Rhea reaction RHEA:87867

Left side:
- octacosanoyl-CoA [montanoyl-CoA(4−)]: CHEBI:74141; formula C49H86N7O17P3S, charge -4; SMILES CCCCCCCCCCCCCCCCCCCCCCCCCCCC(=O)SCCNC(=O)CCNC(=O)[C@H](O)C(C)(C)COP(=O)([O-])OP(=O)([O-])OC[C@H]1O[C@@H](n2cnc3c(N)ncnc32)[C@H](O)[C@@H]1OP(=O)([O-])[O-]
- 2-hexadecanoyl-sn-glycero-3-phosphocholine [2-palmitoyl-sn-glycero-3-phosphocholine]: CHEBI:76078; formula C24H50NO7P, charge 0; SMILES CCCCCCCCCCCCCCCC(=O)O[C@H](CO)COP(=O)([O-])OCC[N+](C)(C)C
Right side:
- 1-octacosanoyl-2-hexadecanoyl-sn-glycero-3-phosphocholine: CHEBI:747774; formula C52H104NO8P, charge 0
- CoA [coenzyme A(4−)]: CHEBI:57287; formula C21H32N7O16P3S, charge -4; SMILES CC(C)(COP(=O)([O-])OP(=O)([O-])OC[C@H]1O[C@@H](n2cnc3c(N)ncnc32)[C@H](O)[C@@H]1OP(=O)([O-])[O-])[C@@H](O)C(=O)NCCC(=O)NCCS
Status: approved, chemically balanced.
Specific form of: a 2-acyl-sn-glycero-3-phosphocholine + an acyl-CoA = a 1,2-diacyl-sn-glycero-3-phosphocholine + CoA (RHEA:10332)

Literature: PMID:41478358
